MNXR184847: reaction in the MetaNetX namespace

Reaction: a reduced two electron carrier (MNXM36) + 4,4'-diapolycopen-4-al-4'-oate (MNXM818651) = all-trans-4,4'-diapolycopene-4,4'-dial (MNXM4352) + Acceptor (MNXM8975) + H2O (WATER)
Not balanced or not checked.
Compounds:
- a reduced two electron carrier (MNXM36; metacycM:Donor-H2), H4*, charge 0, SMILES [H][*]([H])([H])[H]
- 4,4'-diapolycopen-4-al-4'-oate (MNXM818651; metacycM:CPD-20457), C30H35O3, charge -1, SMILES C/C(C=O)=C\C=C\C(C)=C\C=C\C(C)=C\C=C\C=C(C)\C=C\C=C(C)\C=C\C=C(/C)C(=O)[O-]
- all-trans-4,4'-diapolycopene-4,4'-dial (MNXM4352; chebi:62450), C30H36O2, charge 0, SMILES C/C(C=O)=C\C=C\C(C)=C\C=C\C(C)=C\C=C\C=C(C)\C=C\C=C(C)\C=C\C=C(/C)C=O
- Acceptor (MNXM8975; keggC:C00028)
- H2O (WATER; mnx:WATER), H2O, charge 0, SMILES [H]O[H]

The same reaction in each source database:
- MetaCyc RXN-18994: 4,4'-diapolycopen-4,4'-dial + H2O + an oxidized electron carrier => 4,4'-diapolycopen-4-al-4'-oate + a reduced two electron carrier + H+
- ModelSEED rxn42891: H2O + 4,4'-Diapolycopenedial + Acceptor = H+ + Donor-H2 + 4,4'-diapolycopen-4-al-4'-oate
